Glycerophospholipid metabolism in Lactococcus lactis
Subsystem of Koduru2022 - Lactococcus lactis subsp. lactis IL1403 (BioModels MODEL2210190010), a genome-scale metabolic model of Lactococcus lactis. It holds 29 reactions and 28 genes.

1. cyclopropane fatty acid synthase n180 (CFAS)
   cis Octadec 2 enoyl acyl carrier protein + S Adenosyl L methionine => S Adenosyl L homocysteine + cyclopropanoyl octadecanoyl acyl carrier protein + H  (cytoplasm)

2. 1 Acyl glycerol 3 phosphate acyltransferase lactis specific specific (AGAT), EC 2.3.1.51
   0.03 cis Hexadec 2 enoyl acyl carrier protein + 0.44 cis Octadec 2 enoyl acyl carrier protein + 0.005 cis Tetradec 2 enoyl acyl carrier protein + 0.01 1 Acyl sn glycerol 3 phosphate lactis specific + 0.13 cyclopropanoyl octadecanoyl acyl carrier protein + 0.09 Tetradecanoyl acyl carrier protein + 0.01 Octadecanoyl acyl carrier protein + 0.295 Hexadecanoyl acyl carrier protein => acyl carrier protein + 0.01 phosphatidic acid Lactis specific  (cytoplasm)
   Genes: COBRAProtein50 [L114325]

3. CDP Diacylglycerol synthetase Lactis specific (DASYN), EC 2.7.7.41
   CTP + H + 0.01 phosphatidic acid Lactis specific <=> 0.01 CDPdiacylglycerol lactis specific + Diphosphate  (cytoplasm)
   Genes: COBRAProtein167 [L182799]

4. Phosphatidylglycerol synthase lactis specific (PGSA), EC 2.7.8.5
   0.01 CDPdiacylglycerol lactis specific + sn Glycerol 3 phosphate <=> CMP + H + 0.01 Phosphatidylglycerophosphate lactis specific  (cytoplasm)
   Genes: COBRAProtein419 [L29672]

5. Phosphatidylglycerol phosphate phosphatase Lactis specific (PGPP), EC 3.1.3.27
   H2O + 0.01 Phosphatidylglycerophosphate lactis specific => 0.01 Phospatidylglycerol Lactis specific + Phosphate  (cytoplasm)

6. Cardiolipin Synthase lactis specific (CLPNS), EC 2.7.8.41
   0.02 Phospatidylglycerol Lactis specific <=> 0.01 Cardiolipin lactis specific + Glycerol  (cytoplasm)
   Genes: COBRAProtein130 [L187016] or COBRAProtein129 [L186875]

7. glycerol kinase (GLYK), EC 2.7.1.30
   ATP + Glycerol => ADP + sn Glycerol 3 phosphate + H  (cytoplasm)
   Genes: COBRAProtein274 [L72115] or COBRAProtein273 [L0014]

8. glycerol 3 phosphate cytidylyltransferase (G3PCT), EC 2.7.7.39
   CTP + sn Glycerol 3 phosphate + H => CDPglycerol + Diphosphate  (cytoplasm)
   Genes: COBRAProtein229 [L150584] or COBRAProtein230 [L19816]

9. glycerol 3 phosphate dehydrogenase NAD (G3PD1), EC 1.1.1.94
   sn Glycerol 3 phosphate + Nicotinamide adenine dinucleotide <=> Dihydroxyacetone_phosphate + H + Nicotinamide adenine dinucleotide reduced  (cytoplasm)
   Genes: COBRAProtein231 [L0016]

10. glycerol 3 phosphate dehydrogenase NADP (G3PD2), EC 1.1.1.94
   sn Glycerol 3 phosphate + Nicotinamide adenine dinucleotide phosphate <=> Dihydroxyacetone_phosphate + H + Nicotinamide adenine dinucleotide phosphate reduced  (cytoplasm)
   Genes: COBRAProtein231 [L0016]

11. glycerol 3 phosphate dehydrogenase FAD (G3PD), EC 1.1.99.5
   FAD + sn Glycerol 3 phosphate <=> Dihydroxyacetone_phosphate + FADH2  (cytoplasm)
   Genes: COBRAProtein232 [L0013]

12. glycerol 3 phosphate dehydrogenase menaquinone 7 (G3PD6), EC 1.1.99.5
   sn Glycerol 3 phosphate + Menaquinone_7 => Dihydroxyacetone_phosphate + Menaquinol_7  (cytoplasm)
   Genes: COBRAProtein232 [L0013]

13. glycerol 3 phosphate acyltransferase Lactis specific (GAT1), EC 2.3.1.15
   0.03 cis Hexadec 2 enoyl acyl carrier protein + 0.44 cis Octadec 2 enoyl acyl carrier protein + 0.005 cis Tetradec 2 enoyl acyl carrier protein + 0.13 cyclopropanoyl octadecanoyl acyl carrier protein + sn Glycerol 3 phosphate + 0.09 Tetradecanoyl acyl carrier protein + 0.01 Octadecanoyl acyl carrier protein + 0.295 Hexadecanoyl acyl carrier protein => acyl carrier protein + 0.01 1 Acyl sn glycerol 3 phosphate lactis specific  (cytoplasm)
   Genes: COBRAProtein246 [L71174] or COBRAProtein245 [L5517]

14. CDP-acylglycerol synthetase (ASYN), EC 2.7.7.41
   0.01 1 Acyl sn glycerol 3 phosphate lactis specific + CTP + H <=> 0.01 CDPmonoacylglycerol lactis specific + Diphosphate  (cytoplasm)
   Genes: COBRAProtein167 [L182799]

15. Phosphatidylglycerol synthase LME (LPGSA), EC 2.7.8.5
   CDPmonoacylglycerol lactis specific + sn Glycerol 3 phosphate <=> CMP + H + lpg_LLA  (cytoplasm)
   Genes: COBRAProtein419 [L29672]

16. glycerol 3-phosphate oxidase (G3PO), EC 1.1.3.21
   sn Glycerol 3 phosphate + O2 => Dihydroxyacetone_phosphate + Hydrogen_peroxide  (cytoplasm)
   Genes: COBRAProtein232 [L0013]

17. Glycerol dehydrogenase (GLYCDx), EC 1.1.1.6
   Glycerol + Nicotinamide adenine dinucleotide => Dihydroxyacetone + H + Nicotinamide adenine dinucleotide reduced  (cytoplasm)
   Genes: COBRAProtein559 [L198485]

18. lysylphosphatidyl glycerol synthetase (LPGS)
   L Lysine tRNA Lys + 0.01 Phospatidylglycerol Lactis specific => 0.01 1 lysyl phosphatidyl glycerol lactis specific + tRNA Lys  (cytoplasm)

19. Phosphatidate phosphatase (LLA specific) (PAPA), EC 3.1.3.4
   H2O + 0.01 phosphatidic acid Lactis specific => 0.01 1 2 diacylglycerol lactis specific + Phosphate  (cytoplasm)
   Genes: COBRAProtein527 [L32731]

20. Diacylglycerol kinase Lactis specific (DAGK), EC 2.7.1.107
   0.01 1 2 diacylglycerol lactis specific + ATP => ADP + H + 0.01 phosphatidic acid Lactis specific  (cytoplasm)
   Genes: COBRAProtein161 [L95012] or COBRAProtein160 [L26628] or COBRAProtein159 [L178172]

21. UDP glucosyltransferase monoacylglycerol (UGT1)
   0.01 1 2 diacylglycerol lactis specific + UDPglucose => H + 0.01 monoglucosyl 1 2 diacylglycerol + UDP  (cytoplasm)
   Genes: COBRAProtein521 [L0238]

22. UDP glucosyltransferase diacylglycerol (UGT2)
   0.01 monoglucosyl 1 2 diacylglycerol + UDPglucose => 0.01 diglucosyl 1 2 diacylglycerol + H + UDP  (cytoplasm)
   Genes: COBRAProtein521 [L0238]

23. CPS synthase complex LLA specific (CRB)
   dTDP 6 deoxy L mannose + 4 H2O + 2 UDPglucose + UDPgalactose <=> Polysaccharide units Lactis specific + dTDP + 5 H + 2 UDP + UMP  (cytoplasm)
   Genes: COBRAProtein139 [L7894] and COBRAProtein134 [L14736] and COBRAProtein136 [L15884] and COBRAProtein137 [L18600] and COBRAProtein135 [L148651] and COBRAProtein138 [L78550]

24. Glycerophosphodiester phosphodiesterase Glycerophosphoethanolamine (GPDDA2), EC 3.1.4.46
   sn Glycero 3 phosphoethanolamine + H2O => Ethanolamine + sn Glycerol 3 phosphate + H  (cytoplasm)
   Genes: COBRAProtein280 [L58914] or COBRAProtein279 [L1007]

25. Glycerophosphodiester phosphodiesterase Glycerophosphoserine (GPDDA3), EC 3.1.4.46
   Glycerophosphoserine + H2O => sn Glycerol 3 phosphate + H + L_Serine  (cytoplasm)
   Genes: COBRAProtein280 [L58914] or COBRAProtein279 [L1007]

26. Glycerophosphodiester phosphodiesterase Glycerophosphoglycerol (GPDDA4), EC 3.1.4.46
   Glycerophosphoglycerol + H2O => sn Glycerol 3 phosphate + Glycerol + H  (cytoplasm)
   Genes: COBRAProtein280 [L58914] or COBRAProtein279 [L1007]

27. Glycerophosphodiester phosphodiesterase Glycerophosphoinositol (GPDDA5), EC 3.1.4.46
   sn Glycero 3 phospho 1 inositol + H2O => sn Glycerol 3 phosphate + H + myo_Inositol  (cytoplasm)
   Genes: COBRAProtein280 [L58914] or COBRAProtein279 [L1007]

28. Lysophospholipase (LPLIPA5)
   agpc_LLA + H2O <=> apg_LLA + sn Glycero 3 phosphocholine  (cytoplasm)
   Genes: COBRAProtein553 [L7563]

29. Glycerophosphodiester phosphodiesterase sn Glycero 3 phosphocholine (GPDDA1), EC 3.1.4.46
   sn Glycero 3 phosphocholine + H2O => Choline + sn Glycerol 3 phosphate + H  (cytoplasm)
   Genes: COBRAProtein280 [L58914] or COBRAProtein279 [L1007]

Genes: COBRAProtein50, COBRAProtein130, COBRAProtein129, COBRAProtein139, COBRAProtein134, COBRAProtein136, COBRAProtein137, COBRAProtein135, COBRAProtein138, COBRAProtein161, COBRAProtein160, COBRAProtein159, COBRAProtein167, COBRAProtein229, COBRAProtein230, COBRAProtein231, COBRAProtein232, COBRAProtein246, COBRAProtein245, COBRAProtein274, COBRAProtein273, COBRAProtein280, COBRAProtein279, COBRAProtein419, COBRAProtein521, COBRAProtein553, COBRAProtein559, COBRAProtein527